iS_1188: genome-scale metabolic model of Shigella flexneri 2a str. 2457T
A model in the BiGG Models knowledgebase.

The model has 2619 reactions, 1914 metabolites and 1188 genes. Metabolites by compartment: cytosol 1058, periplasm 471, extracellular space 385.

Subsystems (reactions, genes):
- Extracellular exchange: 384, 0
- Transport, Inner Membrane: 296, 194
- Transport, Outer Membrane Porin: 270, 7
- Glycerophospholipid Metabolism: 224, 22
- Cofactor and Prosthetic Group Biosynthesis: 214, 172
- Alternate Carbon Metabolism: 151, 126
- Nucleotide Salvage Pathway: 136, 75
- Cell Envelope Biosynthesis: 132, 50
- Inorganic Ion Transport and Metabolism: 116, 77
- Lipopolysaccharide Biosynthesis / Recycling: 56, 43
- Membrane Lipid Metabolism: 52, 14
- Oxidative Phosphorylation: 49, 78
- Transport, Outer Membrane: 44, 21
- Arginine and Proline Metabolism: 39, 39
- Murein Recycling: 38, 29
- Purine and Pyrimidine Biosynthesis: 26, 22
- Unassigned: 24, 30
- tRNA Charging: 22, 23
- Tyrosine, Tryptophan, and Phenylalanine Metabolism: 22, 23
- Glycolysis/Gluconeogenesis: 22, 33
- Threonine and Lysine Metabolism: 18, 19
- Transport Outer Membrane Porin: 18, 4
- Transport; Inner Membrane: 17, 0
- Valine, Leucine, and Isoleucine Metabolism: 16, 16
- Murein Biosynthesis: 15, 7
- Transport: 15, 14
- Citric Acid Cycle: 14, 21
- Methionine Metabolism: 14, 14
- Glycine and Serine Metabolism: 14, 14
- Cysteine Metabolism: 13, 24
- Pentose Phosphate Pathway: 12, 12
- Reactions with no subsystem: 12, 12
- Alanine and Aspartate Metabolism: 10, 13
- Histidine Metabolism: 10, 9
- Pyruvate Metabolism: 9, 18
- Folate Metabolism: 9, 10
- Methylglyoxal Metabolism: 8, 7
- Anaplerotic Reactions: 8, 9
- Nitrogen Metabolism: 8, 13
- 4 hydroxyphenylacetate catabolism: 8, 7
- Intracellular demand: 7, 0
- Transport Inner Membrane: 6, 3
- Glutamate Metabolism: 5, 9
- Exchange: 5, 6
- Biomass and maintenance functions: 4, 2
- Glyoxylate Metabolism: 4, 4
- Alternate Carbon source: 4, 6
- Aromatic Acid Breakdown: 3, 6
- Lysine Metabolism: 2, 2
- penicillin breakdown: 2, 4
- Lipopolysaccharide Biosynthesis Recycling: 2, 6
- Alternate Carbon metabolism: 1, 2
- Translation: 1, 1
- Tranpsort, Inner Membrane: 1, 2
- Benzoate degradation: 1, 1
- purine metabolism: 1, 1
- Tyrosine metabolism: 1, 1
- Tryptophan metabolism: 1, 1
- Transport Outer Membrane: 1, 4
- Intracellular source/sink: 1, 0
- Histidine metabolism: 1, 0

Biomass reaction E. coli biomass objective function (iJO1366) - WT - with 53.95 GAM estimate: 0.000223 10-Formyltetrahydrofolate [cytosol] + 0.000223 2-Demethylmenaquinol 8 [cytosol] + 2.5e-05 [2Fe-2S] iron-sulfur cluster [cytosol] + 0.000248 [4Fe-4S] iron-sulfur cluster [cytosol] + 0.000223 5-Methyltetrahydrofolate [cytosol] + 0.000279 Acetyl-CoA [cytosol] + 0.000223 Adenosylcobalamin [cytosol] + 0.499149 L-Alanine [cytosol] + 0.000223 S-Adenosyl-L-methionine [cytosol] + 0.28742 L-Arginine [cytosol] + 0.234232 L-Asparagine [cytosol] + 0.234232 L-Aspartate [cytosol] + 54.12 ATP [cytosol] + 0.000116 Bis-molybdopterin guanine dinucleotide [cytosol] + 2e-06 Biotin [cytosol] + 0.004952 Calcium [cytosol] + 0.000223 Chorismate [cytosol] + 0.004952 Chloride [cytosol] + 0.002944 Cardiolipin (tetrahexadecanoyl, n-C16:0) [periplasm] + 0.00229 Cardiolipin (tetrahexadec-9-enoyl, n-C16:1) [periplasm] + 0.00118 Cardiolipin (tetraoctadec-11-enoyl, n-C18:1) [periplasm] + 0.000168 Coenzyme A [cytosol] + 2.4e-05 Co2+ [cytosol] + 0.008151 Core oligosaccharide lipid A [extracellular space] + 0.129799 CTP [cytosol] + 0.000674 Copper [cytosol] + 0.088988 L-Cysteine [cytosol] + 0.024805 DATP [cytosol] + 0.025612 DCTP [cytosol] + 0.025612 DGTP [cytosol] + 0.024805 DTTP [cytosol] + 0.000223 Enterochelin [cytosol] + 0.000223 Flavin adenine dinucleotide oxidized [cytosol] + 0.006388 Fe2+ [cytosol] + 0.007428 Iron (Fe3+) [cytosol] + 0.255712 L-Glutamine [cytosol] + 0.255712 L-Glutamate [cytosol] + 0.595297 Glycine [cytosol] + 0.154187 Glycogen [cytosol] + 0.000223 Reduced glutathione [cytosol] + 0.209121 GTP [cytosol] + 48.7529 H2O [cytosol] + 0.000223 Heme O [cytosol] + 0.092056 L-Histidine [cytosol] + 0.282306 L-Isoleucine [cytosol] + 0.18569 Potassium [cytosol] + 0.437778 L-Leucine [cytosol] + 3e-06 Lipoate (protein bound) [cytosol] + 0.333448 L-Lysine [cytosol] + 3.1e-05 Malonyl CoA [cytosol] + 0.149336 L-Methionine [cytosol] + 0.008253 Magnesium [cytosol] + 0.000223 5,10-Methylenetetrahydrofolate [cytosol] + 0.000658 Manganese [cytosol] + 7e-06 Molybdate [cytosol] + 7e-06 Molybdopterin cytosine dinucleotide [cytosol] + 7e-06 Molybdopterin guanine dinucleotide [cytosol] + 0.000223 Menaquinol 8 [cytosol] + 0.001345 Two linked disacharide tripeptide murein units (uncrosslinked, middle of chain) [periplasm] + 0.000605 Two disacharide linked murein units, tripeptide crosslinked tetrapeptide (A2pm->D-ala) (middle of chain) [periplasm] + 0.005381 Two linked disacharide tetrapeptide murein units (uncrosslinked, middle of chain) [periplasm] + 0.005448 Two disacharide linked murein units, tetrapeptide corsslinked tetrapeptide (A2pm->D-ala) (middle of chain) [periplasm] + 0.000673 Three disacharide linked murein units (tetrapeptide crosslinked tetrapeptide (A2pm->D-ala) & tetrapeptide corsslinked tetrapeptide (A2pm->D-ala)) (middle of chain) [periplasm] + 0.001787 Nicotinamide adenine dinucleotide [cytosol] + 4.5e-05 Nicotinamide adenine dinucleotide - reduced [cytosol] + 0.000112 Nicotinamide adenine dinucleotide phosphate [cytosol] + 0.000335 Nicotinamide adenine dinucleotide phosphate - reduced [cytosol] + 0.012379 Ammonium [cytosol] + 0.000307 Nickel [cytosol] + 0.012366 Phosphatidylethanolamine (dihexadecanoyl, n-C16:0) [cytosol] + 0.031798 Phosphatidylethanolamine (dihexadecanoyl, n-C16:0) [periplasm] + 0.009618 Phosphatidylethanolamine (dihexadec-9enoyl, n-C16:1) [cytosol] + 0.024732 Phosphatidylethanolamine (dihexadec-9enoyl, n-C16:1) [periplasm] + 0.004957 Phosphatidylethanolamine (dioctadec-11-enoyl, n-C18:1) [cytosol] + 0.012747 Phosphatidylethanolamine (dioctadec-11-enoyl, n-C18:1) [periplasm] + 0.005707 Phosphatidylglycerol (dihexadecanoyl, n-C16:0) [cytosol] + 0.004892 Phosphatidylglycerol (dihexadecanoyl, n-C16:0) [periplasm] + 0.004439 Phosphatidylglycerol (dihexadec-9-enoyl, n-C16:1) [cytosol] + 0.003805 Phosphatidylglycerol (dihexadec-9-enoyl, n-C16:1) [periplasm] + 0.002288 Phosphatidylglycerol (dioctadec-11-enoyl, n-C18:1) [cytosol] + 0.001961 Phosphatidylglycerol (dioctadec-11-enoyl, n-C18:1) [periplasm] + 0.180021 L-Phenylalanine [cytosol] + 0.000223 Protoheme [cytosol] + 0.214798 L-Proline [cytosol] + 0.03327 Putrescine [cytosol] + 0.000223 Pyridoxal 5'-phosphate [cytosol] + 0.000223 Ubiquinol-8 [cytosol] + 0.000223 Riboflavin [cytosol] + 0.209684 L-Serine [cytosol] + 0.000223 Siroheme [cytosol] + 0.004126 Sulfate [cytosol] + 0.006744 Spermidine [cytosol] + 9.8e-05 Succinyl-CoA [cytosol] + 0.000223 5,6,7,8-Tetrahydrofolate [cytosol] + 0.000223 Thiamine diphosphate [cytosol] + 0.246506 L-Threonine [cytosol] + 0.055234 L-Tryptophan [cytosol] + 0.133993 L-Tyrosine [cytosol] + 5.5e-05 Undecaprenyl diphosphate [cytosol] + 0.140101 UTP [cytosol] + 0.411184 L-Valine [cytosol] + 0.000324 Zinc [cytosol] => 53.95 ADP [cytosol] + 53.95 H+ [cytosol] + 53.9459 Phosphate [cytosol] + 0.749831 Diphosphate [cytosol]

Biomass reaction E. coli biomass objective function (iJO1366) - core - with 53.95 GAM estimate: 0.000223 10-Formyltetrahydrofolate [cytosol] + 2.6e-05 [2Fe-2S] iron-sulfur cluster [cytosol] + 0.000223 2-Octaprenyl-6-hydroxyphenol [cytosol] + 0.00026 [4Fe-4S] iron-sulfur cluster [cytosol] + 0.513689 L-Alanine [cytosol] + 0.000223 S-Adenosyl-L-methionine [cytosol] + 0.295792 L-Arginine [cytosol] + 0.241055 L-Asparagine [cytosol] + 0.241055 L-Aspartate [cytosol] + 54.1248 ATP [cytosol] + 0.000122 Bis-molybdopterin guanine dinucleotide [cytosol] + 2e-06 Biotin [cytosol] + 0.005205 Calcium [cytosol] + 0.005205 Chloride [cytosol] + 0.000576 Coenzyme A [cytosol] + 2.5e-05 Co2+ [cytosol] + 0.133508 CTP [cytosol] + 0.000709 Copper [cytosol] + 0.09158 L-Cysteine [cytosol] + 0.026166 DATP [cytosol] + 0.027017 DCTP [cytosol] + 0.027017 DGTP [cytosol] + 0.026166 DTTP [cytosol] + 0.000223 Flavin adenine dinucleotide oxidized [cytosol] + 0.006715 Fe2+ [cytosol] + 0.007808 Iron (Fe3+) [cytosol] + 0.26316 L-Glutamine [cytosol] + 0.26316 L-Glutamate [cytosol] + 0.612638 Glycine [cytosol] + 0.215096 GTP [cytosol] + 48.6015 H2O [cytosol] + 0.094738 L-Histidine [cytosol] + 0.290529 L-Isoleucine [cytosol] + 0.195193 Potassium [cytosol] + 0.019456 KDO(2)-lipid IV(A) [extracellular space] + 0.450531 L-Leucine [cytosol] + 0.343161 L-Lysine [cytosol] + 0.153686 L-Methionine [cytosol] + 0.008675 Magnesium [cytosol] + 0.000223 5,10-Methylenetetrahydrofolate [cytosol] + 0.000691 Manganese [cytosol] + 7e-06 Molybdate [cytosol] + 0.013894 Two disacharide linked murein units, pentapeptide crosslinked tetrapeptide (A2pm->D-ala) (middle of chain) [periplasm] + 0.001831 Nicotinamide adenine dinucleotide [cytosol] + 0.000447 Nicotinamide adenine dinucleotide phosphate [cytosol] + 0.013013 Ammonium [cytosol] + 0.000323 Nickel [cytosol] + 0.017868 Phosphatidylethanolamine (dihexadecanoyl, n-C16:0) [cytosol] + 0.045946 Phosphatidylethanolamine (dihexadecanoyl, n-C16:0) [periplasm] + 0.054154 Phosphatidylethanolamine (dihexadec-9enoyl, n-C16:1) [cytosol] + 0.02106 Phosphatidylethanolamine (dihexadec-9enoyl, n-C16:1) [periplasm] + 0.185265 L-Phenylalanine [cytosol] + 0.000223 Protoheme [cytosol] + 0.221055 L-Proline [cytosol] + 0.000223 Pyridoxal 5'-phosphate [cytosol] + 0.000223 Riboflavin [cytosol] + 0.215792 L-Serine [cytosol] + 0.000223 Siroheme [cytosol] + 0.004338 Sulfate [cytosol] + 0.000223 5,6,7,8-Tetrahydrofolate [cytosol] + 0.000223 Thiamine diphosphate [cytosol] + 0.253687 L-Threonine [cytosol] + 0.056843 L-Tryptophan [cytosol] + 0.137896 L-Tyrosine [cytosol] + 5.5e-05 Undecaprenyl diphosphate [cytosol] + 0.144104 UTP [cytosol] + 0.423162 L-Valine [cytosol] + 0.000341 Zinc [cytosol] => 53.95 ADP [cytosol] + 53.95 H+ [cytosol] + 53.9457 Phosphate [cytosol] + 0.773903 Diphosphate [cytosol]